CARD11 (Homo sapiens): relations recorded in INOH
The pairs below are inferred automatically from reactions and complexes. Any citations are for those, not for the pair itself. Where INOH names a whole class, such as kinases, every member is listed, tested or not.

CARD11 has its phosphorylation controlled by PRKCQ [PMID 16356853, 16356855, 16356856, 17098202, 17468049, 19706536 and 3 more].
CARD11 has its state changed by PRKCQ [PMID 16356853, 16356855, 16356856, 17098202, 17468049, 19706536 and 4 more].